# Undefined placental cells
Organism: Homo sapiens
Source: PanglaoDB, cell type

Members (17):
1. BATF3, DIO3, DKKL1, DUSP9, H19, KRT23, LAS1L, LDOC1, MBNL3, P09586, P13438, P52651, PHLDA2, PRSS8, Q99MV2, SCT, TFRC